Metabolic pathway of L-2-hydroxy glutaric aciduria
Clinicoradiological Spectrum of L-2-Hydroxy Glutaric Aciduria: Typical and Atypical Findings in an Indian Cohort. Karthik Muthusamy, et al. J Clin Imaging Sci. 2019;9:3. PMC6702895, Figure 9
